An enzyme class
Reactions measured:
- H2O + Starch <-> alpha-D-Glucose + Starch
- H2O + Dextrin <-> alpha-D-Glucose + Dextrin
- H2O + Maltotriose <-> beta-D-Glucose + Maltose
- H2O + Maltohexaose <-> beta-D-Glucose + Maltopentaose
- H2O + Maltose <-> 2 beta-D-Glucose
- H2O + Maltopentaose <-> beta-D-Glucose + Maltotetraose
- H2O + Maltotetraose <-> beta-D-Glucose + Maltotriose
- H2O + Maltoheptaose <-> beta-D-Glucose + Maltohexaose
- H2O + Amylose <-> beta-D-Glucose + Amylose
- H2O + Isomaltose <-> 2 beta-D-Glucose
- H2O + Panose <-> beta-D-Glucose + Maltose
- H2O + Starch <-> beta-D-Glucose + Amylose
- H2O + Amylopectin <-> beta-D-Glucose + Amylopectin
- H2O + Glycogen <-> beta-D-Glucose + Glycogen
- H2O + p-Nitrophenyl-alpha-D-glucoside <-> beta-D-Glucose + p-Nitrophenol
- H2O + 2,4-Dinitrophenyl-alpha-D-glucopyranoside <-> beta-D-Glucose + 2,4-Dinitrophenol
- H2O + Kojibiose <-> 2 beta-D-Glucose
- H2O + Nigerose <-> 2 beta-D-Glucose

EC 3.2.1.3, glucan 1,4-alpha-glucosidase (SABIO-RK enzyme)
Other names: 4-alpha-D-glucan glucohydrolase; glucoamylase; amyloglucosidase; gamma-amylase; lysosomal alpha-glucosidase; acid maltase; exo-1,4-alpha-glucosidase; glucose amylase; gamma-1,4-glucan glucohydrolase; acid maltase; 1,4-alpha-D-glucan glucohydrolase
Class: Hydrolases > Glycosidases > Hydrolysing O-glycosyl compounds